A lipid-related gene of Mus musculus (LIPID MAPS Proteome Database).

EC Number: 2.8.2.-
Biophysicochemical Properties: Kinetic parameters: KM=3.7 uM for iduronic acid-containing substrate disaccharide units {ECO:0000269 PubMed:11331020}; KM=19.3 uM for glucuronic acid-containing substrate disaccharide units {ECO:0000269 PubMed:11331020};
Disruption Phenotype: Mice die in the neonatal period, exhibiting bilateral renal agenesis and defects of the eye and the skeleton. Uronate 2-O-sulfates are not detected in such mice, however, the domain structure of the HS is conserved, due to a compensatory increase in N- and 6-O-sulfation maintain the overall charge density. {ECO:0000269 PubMed:9637690}.
Function: Catalyzes the transfer of sulfate to the C2-position of selected hexuronic acid residues within the maturing heparan sulfate (HS). 2-O-sulfation within HS, particularly of iduronate residues, is essential for HS to participate in a variety of high- affinity ligand-binding interactions and signaling processes. Required for metanephric development of kidney formation, suggesting that 2-O-sulfation within HS is essential for signaling between ureteric bud and metanephric mesenchyme. Mediates 2-O- sulfation of both L-iduronyl and D-glucuronyl residues. {ECO:0000269 PubMed:11331020, ECO:0000269 PubMed:11457822, ECO:0000269 PubMed:9637690}.
Ptm: N-glycosylated. {ECO:0000250}.
Similarity: Belongs to the sulfotransferase 3 family. {ECO:0000305}.
Subcellular Location: Golgi apparatus membrane {ECO:0000269 PubMed:11687650}; Single-pass type II membrane protein {ECO:0000269 PubMed:11687650}.
Subunit: Homotrimer (By similarity). Interacts with the C5- epimerase GLCE. {ECO:0000250, ECO:0000269 PubMed:11687650}.
Tissue Specificity: Widely expressed. Expressed at higher level in lung and brain. Weakly expressed in spleen. {ECO:0000269 PubMed:11331020, ECO:0000269 PubMed:9637690}.
KEGG pathways: Glycosaminoglycan biosynthesis - heparan sulfate / heparin
Reactome pathways: HS-GAG biosynthesis
GO function: heparan sulfate 2-O-sulfotransferase activity (IMP)
GO process: heparan sulfate proteoglycan biosynthetic process, polysaccharide chain biosynthetic process (IMP); heparin metabolic process (IMP); ureteric bud formation (IMP)
GO component: Golgi apparatus (IEA); integral component of membrane (IEA)
Domains: Heparan sulphate 2-O-sulfotransferase; P-loop containing nucleoside triphosphate hydrolase; Sulfotransferase

Together, these records describe Hs2st1, heparan sulfate 2-O-sulfotransferase 1 (Mus musculus).